Caption: Schematic of EV Biogenesis. This diagram illustrates the formation and release of the three major EV subtypes: (A) Exosomes (30–150 nm) are generated through the endosomal pathway, where early endosomes mature into multivesicular bodies (MVBs) that either fuse with lysosomes for degradation or with the plasma membrane to release intraluminal vesicles (ILVs) as exosomes via exocytosis. (B) Microvesicles (200–1000+ nm) form by direct outward budding of the plasma membrane. (C) Apoptotic bodies (500–2000 nm) are released during programmed cell death through membrane blebbing. All EV types can carry diverse molecular cargo, including proteins, miRNAs, mRNAs, DNAs, lipids, cellular waste, damaged organelles, and transmembrane proteins, enabling them to mediate intercellular communication and influence recipient cell function. Figure was Created in Biorender (https://www.biorender.com/)
Paper: Neurovascular Unit-Derived Extracellular Vesicles as Regulators of Post-Stroke Pathology and Neurorestoration. Brianna Powell, et al. Biomolecules. 2026 Mar;16(3). PMC13023610, F2
Pathway figure: EV Biogenesis
